Protein complexes predicted from mass spectrometry experiments, hu.MAP 3.0, confidence level 5 of 6 (1 is the highest)
Organism: Homo sapiens

Complex 09952.1: DCTN6, PIK3C2B, DCTN3, KLHL2, ACTR1B, ACTR1A, DCTN2, DCTN1, DCTN5, WNK3, TRIM8, PDGFD, DEFB127, CPVL, ACTR10, DCTN4
Complex 09953.1: E9PL57, SH2D1A, MDP1
Complex 09954.1: MLYCD, CCL15, DACT2, FIGNL1
Complex 09955.1: SNX3, TMTC4, SLC6A15, FAM217B, SNX12
Complex 09956.1: ITGAV, ITGB5, IDUA, CACNA2D1, MFGE8, LAMB3, PCSK9, TOR3A
Complex 09957.1: EIF4E1B, EIF4G3, EIF4E, EIF4A1, EIF4G1, EIF4EBP1, EIF4EBP2, EIF4A2, EIF4ENIF1
Complex 09958.1: RAB2A, GARIN1A, FAM114A1, RAB2B, SERAC1
Complex 09959.1: LY6H, TGFB2, PCYOX1L
Complex 09960.1: ZNF320, TENT2, FYTTD1, RBM4B, PNMA2
Complex 09961.1: CFLAR, SDS, NTF4, FADD, CASP8
Complex 09962.1: ENPP1, L1CAM, ST8SIA6, PTCH1, GUCD1, PLXND1
Complex 09963.1: SUV39H1, MAGEC1, CBX5, CBX1, CBX3, ZMYM4, ZNF776, ADNP2, POGZ, ZNF280C, ZNF428, CHAMP1, ADNP, SUV39H2, ZNF581, MAD2L2
Complex 09964.1: SPSB3, SMYD1, KLK11
Complex 09965.1: CRTC3, METTL6, WNK1
Complex 09966.1: FAM234B, ABCD4, SGCE, TRDN, DEPDC1, ANKH
Complex 09967.1: ORMDL2, ORMDL3, SLC2A12, SLC5A5, SLC25A28, CHST11
Complex 09968.1: B3GALNT1, LORICRIN, FAM3C
Complex 09969.1: TOMM40, CYP2C8, CYP2C9, CYP2C18, CYP2C19
Complex 09970.1: NUBP1, LAMC2, QPCT, TMEM45B, ERP27
Complex 09971.1: DEF8, PLEKHM3, NLRP7, PLCB1
Complex 09972.1: EWSR1, CAPN13, LSM14A, PRMT1, PRMT8
Complex 09973.1: YLPM1, RBM6, RBM3, ZNF638, CCDC70, RBM12B, PPHLN1, NCOA5, SLTM, KLF13
Complex 09974.1: IPO8, GGNBP2, ZNF331
Complex 09975.1: C15orf61, SC5D, VIPR2, C3AR1, VEZT, AGPAT4, AIG1
Complex 09976.1: SORBS3, ADORA1, PELI3
Complex 09977.1: CORT, B4GALT5, CPD, MMP10, CLU, BMP4, NMU, HSPA13, LMAN1, DSC3, DEPDC1, IL20RB, C5orf15, ABHD14A, TMEM59, GPAM, TMEM59L, ITM2B
Complex 09978.1: HTRA2, NFIC, CXCL1, CXCL3, TRAF2, TRAF1, BIRC3, BIRC2, IKBKE, TANK, DIABLO
Complex 09979.1: CLASP2, MTCL2, MARK2, CLASP1, ARHGEF38
Complex 09980.1: SOCS2, SOCS7, SOCS3, SOCS6, SOCS5, ARIH2, RAB40AL, NUDT6, RAB40B, LRRC41, ELOC, ELOB, NEDD8, LRRC28, SOCS4, RAB40A, ASB13, CUL5, ASB9, PCMTD1, RAB40C, SPSB2, ISCA1, AMBRA1, TULP4, CISH, PCMTD2, WSB2, RNF7, ASB3, ASB1, WSB1
Complex 09981.1: EPX, HGFAC, ARL17A, TMEM74
Complex 09982.1: NDUFS8, NDUFAB1, NDUFA1, NDUFS4, NDUFB5, NDUFB3, NDUFA2, NDUFS5, NDUFS7, NDUFS2, NDUFS6, NDUFB1, NDUFS3, NDUFB6, NDUFA3, NDUFB4, NDUFB8, NDUFB2, NDUFA7, NDUFC2, NDUFA10, NDUFB10, MT-ND1, MT-ND2, MT-ND4, MT-ND5, NDUFB7, NDUFV2, NDUFS1, UQCRC1, UQCRFS1, NDUFV1, NDUFA8, NDUFV3, NDUFA6, NDUFA5, NDUFA9, TMEM126B, DNAJC30, ECSIT, NDUFAF3, COA1, ACAD9, NDUFB11, NDUFAF4, NDUFA13, NDUFA12, NDUFAF1, NDUFB9
Complex 09983.1: NICOL1, LRRC55, SLC38A12, C1orf159
Complex 09984.1: F2R, GRPR, USP30, ATP8B4, TMEM230, ARL8B
Complex 09985.1: GUCY1A2, MXRA7, GUCY1A1, GUCY1B1
Complex 09986.1: CSDE1, EIF4H, SZRD1, LARP6, C11orf68, ZNFX1, STRAP
Complex 09987.1: BRCA2, KIF11, MLF1, BLTP2, C9orf40, DNAJB8
Complex 09988.1: GTPBP1, DDX3Y, TSLIG3A, DUSP19
Complex 09989.1: LRCH4, LRCH2, ISM2, DOCK8, LRCH1
Complex 09990.1: IFI30, DAPK1, TJP1, PLB1, ZNF598
Complex 09991.1: MFAP3, SYT12, GMCL1
